# noelin
KEGG ortholog K25444
Symbol: OLFM1

## Functional classification
- KEGG Orthology (KO) > Not Included in Pathway or Brite > Unclassified: signaling and cellular processes > Signaling proteins

## Genes in model organisms
- Homo sapiens (human): OLFM1
- Mus musculus (house mouse): Olfm1
- Rattus norvegicus (rat): Olfm1

## References
- Nakaya N et al. Olfactomedin 1 interacts with the Nogo A receptor complex to regulate axon growth. J Biol Chem 287:37171-84 (2012) doi:10.1074/jbc.M112.389916
- Zeng LC et al. Elucidation of subfamily segregation and intramolecular coevolution of the olfactomedin-like proteins by comprehensive phylogenetic analysis and gene expression pattern assessment. FEBS Lett 579:5443-53 (2005) doi:10.1016/j.febslet.2005.08.064
